ModelSEED biochemistry: compounds

(2S,3R)-3-hydroxy-2-isopropyl-4-methoxy-4-oxobutanoate (cpd47572): formula C8H13O5, charge -1, mass 189.188; SMILES COC(=O)[C@H](O)[C@@H](C(=O)[O-])C(C)C; InChIKey YFUPBIBIDVFELV-NTSWFWBYSA-M; synonyms (2R,3S)-3-isopropylmalate-1-methyl ester; MetaCyc CPD3O-4155; reaction: S-Adenosyl-L-methionine + 3-Isopropylmalate <=> S-Adenosyl-homocysteine + (2S,3R)-3-hydroxy-2-isopropyl-4-methoxy-4-oxobutanoate (rxn60109)
2-methyl 6-methylene 2-octene (cpd47573): formula C10H18, charge 0, mass 138.252; SMILES C=C(CC)CCC=C(C)C; InChIKey URHLAZIFTACBJA-UHFFFAOYSA-N; synonyms 2-methyl-6-methyleneoct-2-ene; MetaCyc CPD-23214
7-(3-amino-5-hydroxyphenyl)-7-hydroxy-2,6-dimethyl-3,5-dioxoheptanoate (cpd47574): formula C15H18NO6, charge -1, mass 308.31; SMILES CC(C(=O)[O-])C(=O)CC(=O)C(C)C(O)c1cc(N)cc(O)c1; InChIKey DUGCNUKEQRWMPS-UHFFFAOYSA-M; synonyms P8/1-OG; MetaCyc CPD-21872
2-(4-hydroxylaminophenyl)-L-seryl-[CmlP-peptidyl-carrier-protein] (cpd47575): formula C23H37N5O11PR3, charge 1; SMILES *[NH2+][C@@H](COP(=O)([O-])OCC(C)(C)[C@@H](O)C(=O)NCCC(=O)NCC*C(=O)[C@@H]([NH3+])[C@H](O)c1ccc(NO)cc1)C(*)=O; MetaCyc CPD-21794
N-methyl-N-picrylnitramine (cpd47577): synonyms tetryl; MetaCyc CPD0-2697
6"-O-malonylnaringin (cpd47578): formula C30H33O17, charge -1, mass 665.58; SMILES C[C@@H]1O[C@@H](O[C@H]2[C@H](Oc3cc(O)c4c(c3)O[C@H](c3ccc(O)cc3)CC4=O)O[C@H](COC(=O)CC(=O)[O-])[C@@H](O)[C@@H]2O)[C@H](O)[C@H](O)[C@H]1O; InChIKey YCOQCRMFNLZUCL-PGGWDMDASA-M; synonyms naringin 6"-malonate; MetaCyc CPD-21636; reaction: Malonyl-CoA + Naringin <=> CoA + 6"-O-malonylnaringin (rxn58218)
acetylurea (cpd47579): formula C3H6N2O2, charge 0, mass 102.093; SMILES CC(=O)NC(N)=O; InChIKey GKRZNOGGALENQJ-UHFFFAOYSA-N; MetaCyc CPD-21694
delphinidin 3-O-(4-coumaroyl-alpha-L-rhamnosyl-(1->6)-beta-D-glucoside (cpd47580): formula C36H35O18, charge -1, mass 755.662; SMILES C[C@@H]1O[C@@H](OC[C@H]2O[C@@H](Oc3cc4c(=O)[cH-]c(=O)cc-4oc3-c3cc(O)c(O)c(O)c3)[C@H](O)[C@@H](O)[C@@H]2O)[C@H](O)[C@H](O)[C@H]1[O+]=C([O-])C=Cc1ccc(O)cc1; InChIKey HBEDMLZDHUZZHR-AYJKEVOISA-M; synonyms delphinidin 3-O-(4-coumaroyl)-rutinoside; MetaCyc CPD-22089
cyanidin 3-O-(4-coumaroyl-alpha-L-rhamnosyl-(1->6)-beta-D-glucoside (cpd47581): formula C36H35O17, charge -1, mass 739.662; SMILES C[C@@H]1O[C@@H](OC[C@H]2O[C@@H](Oc3cc4c(=O)[cH-]c(=O)cc-4oc3-c3ccc(O)c(O)c3)[C@H](O)[C@@H](O)[C@@H]2O)[C@H](O)[C@H](O)[C@H]1[O+]=C([O-])C=Cc1ccc(O)cc1; InChIKey ZPAYFAMDEINIAR-DBOJUAHKSA-M; synonyms cyanidin 3-O-(4-coumaroyl)-rutinoside; MetaCyc CPD-22088
petunidin 3-O-(4-coumaroyl-alpha-L-rhamnosyl-(1->6)-beta-D-glucoside) 5-O-glucoside (cpd47582): formula C43H48O23, charge 0, mass 932.838; SMILES COc1cc(-c2[o+]c3cc([O-])cc(O[C@@H]4O[C@H](CO)[C@@H](O)[C@H](O)[C@H]4O)c3cc2O[C@@H]2O[C@H](CO[C@@H]3O[C@@H](C)[C@H](OC(=O)C=Cc4ccc(O)cc4)[C@@H](O)[C@H]3O)[C@@H](O)[C@H](O)[C@H]2O)cc(O)c1O; InChIKey BXEZTCOKOLHMKY-PJUZUSDESA-N; synonyms petunidin 3-O-(4-coumaroyl)-rutinoside-5-O-glucoside; MetaCyc CPD-22093
delphinidin 3-O-(4-coumaroyl-alpha-L-rhamnosyl-(1->6)-beta-D-glucoside) 5-O-glucoside (cpd47583): formula C42H46O23, charge 0, mass 918.812; SMILES C[C@@H]1O[C@@H](OC[C@H]2O[C@@H](Oc3cc4c(O[C@@H]5O[C@H](CO)[C@@H](O)[C@H](O)[C@H]5O)cc([O-])cc4[o+]c3-c3cc(O)c(O)c(O)c3)[C@H](O)[C@@H](O)[C@@H]2O)[C@H](O)[C@H](O)[C@H]1OC(=O)C=Cc1ccc(O)cc1; InChIKey YLRJRFOZRJMCAN-HELXGBBCSA-N; synonyms delphinidin 3-O-(4-coumaroyl)-rutinoside-5-O-glucoside; MetaCyc CPD-22090
malvidin 3-O-(4-coumaroyl-alpha-L-rhamnosyl-(1->6)-beta-D-glucoside) 5-O-glucoside (cpd47584): formula C44H50O23, charge 0, mass 946.865; SMILES COc1cc(-c2[o+]c3cc([O-])cc(O[C@@H]4O[C@H](CO)[C@@H](O)[C@H](O)[C@H]4O)c3cc2O[C@@H]2O[C@H](CO[C@@H]3O[C@@H](C)[C@H](OC(=O)C=Cc4ccc(O)cc4)[C@@H](O)[C@H]3O)[C@@H](O)[C@H](O)[C@H]2O)cc(OC)c1O; InChIKey DGGWHUCHBQNSNH-OQRRKOMRSA-N; synonyms malvidin 3-O-(4-coumaroyl)-rutinoside-5-O-glucoside; MetaCyc CPD-22094
cyanidin 3-O-(4-coumaroyl-alpha-L-rhamnosyl-(1->6)-beta-D-glucoside) 5-O-glucoside (cpd47585): formula C42H46O22, charge 0, mass 902.812; SMILES C[C@@H]1O[C@@H](OC[C@H]2O[C@@H](Oc3cc4c(O[C@@H]5O[C@H](CO)[C@@H](O)[C@H](O)[C@H]5O)cc([O-])cc4[o+]c3-c3ccc(O)c(O)c3)[C@H](O)[C@@H](O)[C@@H]2O)[C@H](O)[C@H](O)[C@H]1OC(=O)C=Cc1ccc(O)cc1; InChIKey XSOXQXPLSCSJPY-DHHQULHESA-N; synonyms cyanidin 3-O-(4-coumaroyl)-rutinoside-5-O-glucoside; MetaCyc CPD-22091
peonidin 3-O-(4-coumaroyl-alpha-L-rhamnosyl-(1->6)-beta-D-glucoside) 5-O-glucoside (cpd47586): formula C43H48O22, charge 0, mass 916.839; SMILES COc1cc(-c2[o+]c3cc([O-])cc(O[C@@H]4O[C@H](CO)[C@@H](O)[C@H](O)[C@H]4O)c3cc2O[C@@H]2O[C@H](CO[C@@H]3O[C@@H](C)[C@H](OC(=O)C=Cc4ccc(O)cc4)[C@@H](O)[C@H]3O)[C@@H](O)[C@H](O)[C@H]2O)ccc1O; InChIKey HSCDIYSCENTRGJ-KFKDDKPBSA-N; synonyms peonidin 3-O-(4-coumaroyl)-rutinoside-5-O-glucoside; MetaCyc CPD-22092
1-O-methyl-alpha-D-glucose (cpd47588): MetaCyc CPD0-2669
5,6-dihydroxycyclohexa-1,3-diene carboxylate (cpd47589): formula C7H7O4, charge -1, mass 155.13; SMILES O=C([O-])C1=CC=CC(O)C1O; InChIKey INCSWYKICIYAHB-UHFFFAOYSA-M; MetaCyc CPD-25906; reaction: NAD + 5,6-dihydroxycyclohexa-1,3-diene carboxylate => NADH + H+ + 2,3-Dihydroxybenzoate (rxn57371)
(R)-equol (cpd47590): formula C15H14O3, charge 0, mass 242.274; SMILES Oc1ccc([C@@H]2COc3cc(O)ccc3C2)cc1; InChIKey ADFCQWZHKCXPAJ-LBPRGKRZSA-N; synonyms (R)-4',7-isoflavandiol; MetaCyc CPD-24425
(S)-5-hydroxyequol (cpd47591): formula C15H14O4, charge 0, mass 258.273; SMILES Oc1ccc([C@H]2COc3cc(O)cc(O)c3C2)cc1; InChIKey QUQOSUMQYPIQFW-SNVBAGLBSA-N; MetaCyc CPD-24427
(R)-dihydroglycitein (cpd47594): formula C16H14O5, charge 0, mass 286.284; SMILES COc1cc2c(cc1O)OC[C@@H](c1ccc(O)cc1)C2=O; InChIKey HEZSALBPROZVOO-LBPRGKRZSA-N; MetaCyc CPD-24418; reaction: NADP + (R)-dihydroglycitein <=> NADPH + 2 H+ + Glycitein (rxn59447)
(S)-dihydroglycitein (cpd47595): formula C16H14O5, charge 0, mass 286.284; SMILES COc1cc2c(cc1O)OC[C@H](c1ccc(O)cc1)C2=O; InChIKey HEZSALBPROZVOO-GFCCVEGCSA-N; MetaCyc CPD-24419
mevalonolactone (cpd47596): formula C6H10O3, charge 0, mass 130.143; SMILES C[C@]1(O)CCOC(=O)C1; InChIKey JYVXNLLUYHCIIH-LURJTMIESA-N; synonyms (4S)-4-hydroxy-4-methyloxan-2-one; (S)-mevalonolactone; divalonic acid; MetaCyc CPD-25877; reaction: H2O + mevalonolactone => H+ + Mevalonic acid (rxn59838)
6"'-malonylicariin (cpd47598): formula C36H41O18, charge -1, mass 761.709; SMILES COc1ccc(-c2oc3c(CC=C(C)C)c(O[C@@H]4O[C@H](COC(=O)CC(=O)[O-])[C@@H](O)[C@H](O)[C@H]4O)cc(O)c3c(=O)c2O[C@@H]2O[C@@H](C)[C@H](O)[C@@H](O)[C@H]2O)cc1; InChIKey HSWBPCDXAGXWLP-QIFNUCLSSA-M; synonyms 6"'-malonyl-icariin; 8-prenyl-kaempferol-4'-methylether-3-O-rhamnoside-7-O-(6-O-malonyl)-beta-D-glucopyranoside; MetaCyc CPD-21634
quercetin 7-O-beta-D-(6"-O-malonyl)glucoside (cpd47599): formula C24H20O15, charge -2, mass 548.413; SMILES O=C([O-])CC(=O)OC[C@H]1O[C@@H](Oc2cc(O)c3c(=O)c([O-])c(-c4ccc(O)c(O)c4)oc3c2)[C@H](O)[C@@H](O)[C@@H]1O; InChIKey GCBLCUVXMBGCQO-ZQIGZIPLSA-L; synonyms quercetin 7-malonylglucoside; MetaCyc CPD-21603
2-methoxymalonate (cpd47600): formula C4H4O5, charge -2, mass 132.073; SMILES COC(C(=O)[O-])C(=O)[O-]; InChIKey VLDSMCHWNWDAKQ-UHFFFAOYSA-L; MetaCyc CPD-25408
quercetin 3-O-beta-D-(1"-O-malonyl)-xylopyranoside (cpd47601): formula C23H18O14, charge -2, mass 518.387; SMILES O=C([O-])CC(=O)O[C@H]1[C@H](Oc2c(-c3ccc(O)c(O)c3)oc3cc([O-])cc(O)c3c2=O)OC[C@@H](O)[C@@H]1O; InChIKey GRZIKPQURDVTFV-CVZQEWGZSA-L; MetaCyc CPD-21644
sphaerophorin (cpd47602): formula C23H27O7, charge -1, mass 415.462; SMILES CCCCCCCc1cc(OC(=O)c2c(C)cc(OC)cc2O)cc(O)c1C(=O)[O-]; InChIKey LNAYIVMXSQCRRC-UHFFFAOYSA-M; MetaCyc CPD-25032
quercetin 3-O-(6"-O-malonyl)-beta-D-glucoside-7-O-alpha-L-rhamnoside (cpd47604): formula C30H31O19, charge -1, mass 695.563; SMILES C[C@@H]1O[C@@H](Oc2cc(O)c3c(=O)c(O[C@@H]4O[C@H](COC(=O)CC(=O)[O-])[C@@H](O)[C@H](O)[C@H]4O)c(-c4ccc(O)c(O)c4)oc3c2)[C@H](O)[C@H](O)[C@H]1O; InChIKey BVUAPFPPYOQLKK-DAXBOROLSA-M; MetaCyc CPD-21630
arsenicin-A (cpd47605): formula C3H6As4O3, charge 0, mass 389.765; SMILES C1[As]2C[As]3O[As]1C[As](O2)O3; InChIKey MHYDZXIVBJPPAM-UHFFFAOYSA-N; synonyms 2,4,6-trioxa-1,3,5,7-tetrarsatricyclo[3.3.1.13,7]decane; MetaCyc CPD-24401
3-N-demethylhygromycin B (cpd47607): formula C19H38N3O13, charge 3, mass 516.522; SMILES [NH3+][C@@H]1C[C@H]([NH3+])[C@@H](O)[C@H](O[C@@H]2O[C@H](CO)[C@H](O)[C@@H]3OC4(O[C@H]23)O[C@H]([C@H]([NH3+])CO)[C@H](O)[C@H](O)[C@H]4O)[C@H]1O; InChIKey KVSOEYKMPUZSCL-SCOFNNMESA-Q; MetaCyc CPD-25605
sotolon (cpd47609): formula C6H8O3, charge 0, mass 128.127; SMILES CC1OC(=O)C(=O)C1C; InChIKey JYTLIKVWYWOQTK-UHFFFAOYSA-N; synonyms 3-hydroxy-4,5-dimethyl-2(5H)-furanon; 3-hydroxy-4,5-dimethyl-5H-furan-2-one; 3-hydroxy-4,5-dimethylfuran-2(5H)-one; MetaCyc CPD-23998; reaction: H+ + Acetaldehyde + 2-Oxobutyrate <=> H2O + sotolon (rxn60664)
2'-epi-hygromycin C (cpd47610): formula C20H42N3O13, charge 3, mass 532.564; SMILES C[NH2+][C@H]1C[C@@H]([NH3+])[C@H](O)[C@@H](O[C@@H]2O[C@H](CO)[C@H](O)[C@H](O[C@H]3O[C@H]([C@H]([NH3+])CO)[C@H](O)[C@H](O)[C@H]3O)[C@H]2O)[C@@H]1O; InChIKey CNQSAAFHMXIHMM-IABAJTGTSA-Q; MetaCyc CPD-25587; reaction: ADP-6''-amino-6''-deoxy-D-glycero-alpha-D-galacto-heptose + 3-N-methylgalacamine <=> ADP + H+ + 2'-epi-hygromycin C (rxn57238)
3-N-demethylhygromycin C (cpd47611): formula C19H40N3O13, charge 3, mass 518.537; SMILES [NH3+][C@@H]1C[C@H]([NH3+])[C@@H](O)[C@H](O[C@@H]2O[C@H](CO)[C@H](O)[C@H](O[C@H]3O[C@H]([C@H]([NH3+])CO)[C@H](O)[C@H](O)[C@H]3O)[C@@H]2O)[C@H]1O; InChIKey ZUUBXCRWAPMEHE-LGWDZFHWSA-Q; MetaCyc CPD-25604
2-palmitoyl-sn-glycero-3-phosphoserine (cpd47613): formula C22H43NO9P, charge -1, mass 496.557; SMILES CCCCCCCCCCCCCCCC(=O)O[C@H](CO)COP(=O)([O-])OC[C@H]([NH3+])C(=O)[O-]; InChIKey XLEIZQCSNLLRTK-UXHICEINSA-M; MetaCyc CPD-22538; reaction: Lipid IV(A) + 1,2-dipalmitoyl-phosphatidylserine <=> lipid IVB + 2-palmitoyl-sn-glycero-3-phosphoserine (rxn60041)
tajixanthone (cpd47615): formula C25H26O6, charge 0, mass 422.477; SMILES C=C(C)[C@H]1COc2c(C)cc3oc4c(C[C@@H]5OC5(C)C)ccc(O)c4c(=O)c3c2[C@@H]1O; InChIKey JQICHFPFNAEVIG-DAESXHAQSA-N; synonyms (1R,2S)-8-{[(2S)-3,3-dimethyl-2-oxiranyl]methyl}-1,11-dihydroxy-2-isopropenyl-5-methyl-2,3-dihydropyrano[3,2-a]xanthen-12(1H)-one; MetaCyc CPD-23473
(2E,4E)-3-formyl-2-hydroxy-6-oxohexa-2,4-dienoate (cpd47616): formula C7H5O5, charge -1, mass 169.113; SMILES O=C/C=C/C(C=O)=C(\O)C(=O)[O-]; InChIKey WODOYSBWWMAUQD-DJKAJFNQSA-M; synonyms 3-formyl-2-hydroxymuconate semialdehyde; MetaCyc CPD-23272
hymeglusin (cpd47620): formula C18H27O5, charge -1, mass 323.408; SMILES CC(=C\C(=O)[O-])/C=C(\C)C[C@H](C)CCCC[C@H]1OC(=O)[C@@H]1CO; InChIKey ODCZJZWSXPVLAW-KXCGKLMDSA-M; synonyms (2E,4E,7R)-11-[(2R,3R)-3-(hydroxymethyl)-4-oxooxetan-2-yl]-3,5,7-trimethylundeca-2,4-dienoate; MetaCyc CPD-22975
5-amino 1-naphthol (cpd47621): formula C10H9NO, charge 0, mass 159.187; SMILES Nc1cccc2c(O)cccc12; InChIKey ZBIBQNVRTVLOHQ-UHFFFAOYSA-N; MetaCyc CPD-22707
O-arachidonyl-L-carnitine (cpd47622): formula C27H45NO4, charge 0, mass 447.657; SMILES CCCCC/C=C\C/C=C\C/C=C\C/C=C\CCCC(=O)O[C@H](CC(=O)[O-])C[N+](C)(C)C; InChIKey RBFQHRALHSUPIA-JTPUQHSZSA-N; synonyms arachidonyl-carnitine; MetaCyc CPD-24165; reaction: Carnitine + Arachidonyl-CoA <=> CoA + O-arachidonyl-L-carnitine (rxn57384)
GDNT-4 (cpd47623): formula C92H174O11, charge 0, mass 1456.38; SMILES C[C@@H]1CCC[C@@H]2CC[C@@H](C2)[C@H](C)CCC[C@H](C)CC[C@@H](C)CCC[C@@H](C)[C@@H]2CC[C@H](CCC[C@@H](C)CCO[C@H](CO[C@H]3[C@H](O)[C@@H](O)[C@@H](O)[C@@]3(O)CO)COCC[C@H](C)CCC[C@H]3CC[C@H](C3)[C@H](C)CCC[C@H](C)CC[C@@H](C)CCC[C@@H](C)[C@H]3CC[C@@H](CCC[C@@H](C)CCO[C@H](CO)COCC1)C3)C2; InChIKey OZGOKOLHFUZHBK-SQDCJGPKSA-N; synonyms calditoglycerocaldarchaeol-4; MetaCyc CPD-25349